# MTA3
Type: protein
Organism: Homo sapiens
Identifier: Q9BTC8
Protein name: Metastasis-associated protein MTA3

Targets:
1. MTA3 is a component of MBD2/NuRD complex (complex). PMID 27098840
2. MTA3 is a component of MBD3/NuRD complex (complex). PMID 27098840